MNXR105607: Y+LAT2 Utilized transport

Reaction: L-lysine [side 1] + L-ornithine [side 2] = L-lysine [side 2] + L-ornithine [side 1]
Mass and charge balanced. Transport between compartments.
Compounds:
- L-lysine (MNXM1364268; chebi:32551), C6H15N2O2, charge 1, SMILES [NH3+]CCCC[C@H]([NH3+])C(=O)[O-]
- L-ornithine (MNXM741175; chebi:46911), C5H13N2O2, charge 1, SMILES [NH3+]CCC[C@H]([NH3+])C(=O)[O-]

The same reaction in each source database:
- BiGG r1664 (Y+LAT2 Utilized transport): L-Lysine [cytosol] + Ornithine [extracellular] = Ornithine [cytosol] + L-Lysine [extracellular]
- Rhea 70799: L-lysine(in) + L-ornithine(out) = L-lysine(out) + L-ornithine(in)
- VMH r1664: Ornithine [cytosol] + L-lysine [extracellular] => L-lysine [cytosol] + Ornithine [extracellular]
